BICD1P1 (Homo sapiens): relations recorded in Comparative Toxicogenomics Database

BICD1P1 is affected by aristolochic acid A [PMID 33212167].